Organism: Homo sapiens
Assembly: Heterodimer

Components:
- JUN (Transcription factor Jun, UniProt P05412), 1 copy
- ATF3 (Cyclic AMP-dependent transcription factor ATF-3, UniProt P18847), 1 copy

Evidence: physical interaction evidence used in manual assertion (ECO:0000353); intact:EBI-10890514
References: PMID 1406655, PMID 32922364, PMID 28186491, PMID 23661758

Complex: bZIP transcription factor complex, ATF3-JUN
Complex Portal accession: CPX-6474

Transcription factor complex which binds to a specific DNA consensus sequence to regulate transcription. The DNA recognition sequence depends on the composition of the bZIP dimer with the complex either binding to the preferred region of one of the partners or to a novel bZIP cognate site.

Properties: Dimerization is mediated by the basic leucine-zipper (bZIP) 60-80 amino acid domain, consisting of a highly conserved DNA binding basic region and a more diversified leucine zipper dimerization region. The latter domain adopts an alpha helical structure where leucine, or leucine-like, side chains line up on the same side of the helix and interact with the alpha helix of the leucine zipper of the other family member to enable dimer formation. DNA binding specificity appears to be linked to low-affinity binding sites which guide transcription factors to their cognate target sites.

Gene Ontology: RNA polymerase II transcription regulatory region sequence-specific DNA binding (GO:0000977); RNA polymerase II transcription regulator complex (GO:0090575); nucleus (GO:0005634); DNA-binding transcription activator activity, RNA polymerase II-specific (GO:0001228); positive regulation of transcription by RNA polymerase II (GO:0045944)